Lysine degradation in an organism that the file does not name
Subsystem of OptFlux repository model iCyn731, a genome-scale metabolic model of an organism that the file does not name. It holds 1 reaction and 1 gene.
The model file names no subsystems; reactions are grouped by the subsystem or pathway that their identifiers have in BiGG, VMH, KEGG or MetaCyc, so a group may be only a fragment of its pathway.

- H+ + L-Lysine → CO2 + Cadaverine in the cytosol. L-Lysine carboxy-lyase (EC 4.1.1.18), encoded by Cyan7425_5242.